Relations of Homo sapiens RNASET2 in Comparative Toxicogenomics Database, through Pathway Commons
Gene-to-gene relations here were derived automatically, often by joining two papers through a shared chemical. They need not mean that one gene acts on the other.

RNASET2 has its expression controlled by TGFB1 [PMID 30165855].
RNASET2 is affected by 17beta-estradiol [PMID 30165855]; 4,4'-sulfonyldiphenol [PMID 31601247]; Aflatoxin B2 alpha [PMID 30157460]; N(alpha)-methyl-L-tryptophan [PMID 31054353]; Resveratrol [PMID 23557933]; Vitamin E [PMID 19244175]; acrylamide [PMID 32763439]; aflatoxin B1 [PMID 28458013]; all-trans-retinoic acid [PMID 33167477]; aristolochic acid A [PMID 33212167]; benzo[a]pyrene [PMID 27901495, 32717239]; beta-naphthoflavone [PMID 32858204]; bis(2-ethylhexyl) phthalate [PMID 28412506]; bisphenol A [PMID 25181051, 30903817, 31601247]; carbamazepine [PMID 25979313]; cisplatin [PMID 27392435]; copper(II) sulfate [PMID 19549813]; cyclosporin A [PMID 20106945, 25562108]; deoxynivalenol [PMID 31863870, 35307453]; ethyl methanesulfonate [PMID 23649840]; fulvestrant [PMID 31601247]; genistein [PMID 20884965]; glycidyl methacrylate [PMID 36641056]; hydrogen peroxide [PMID 18951874]; ionomycin [PMID 15477007].
RNASET2 is affected by isobutanol [PMID 29432896]; isotretinoin [PMID 20436886]; ivermectin [PMID 32959892]; methotrexate [PMID 24449571]; methyl methanesulfonate [PMID 23649840]; methylmercury chloride [PMID 23179753, 27188386]; nickel sulfate [PMID 22714537]; phorbol 13-acetate 12-myristate [PMID 15477007]; progesterone [PMID 21540246]; pyrrolidine dithiocarbamate [PMID 15477007]; sodium arsenite [PMID 20050688]; sunitinib [PMID 31533062]; testosterone [PMID 33359661]; theophylline [PMID 18951874]; thimerosal [PMID 27188386]; tunicamycin [PMID 29453283]; valproic acid [PMID 23179753, 24935251, 25979313, 27188386, 29154799].